Curated chemical-gene interactions, Comparative Toxicogenomics Database
Organism: Homo sapiens

The compound results in decreased activity of protein:
- AKR1C4 (PMID 8543560)

Interactions in context:
- the compound binds to and results in decreased activity of NR1I2 protein (PMID 20869355)
- the compound binds to and results in decreased activity of NR1I3 protein alternative form (PMID 20869355)

Compound: Thymolphthalein (MeSH D013944)
